N(7)-methylguanine-tRNA biosynthesis in Synechocystis sp. (strain ATCC 27184 / PCC 6803 / Kazusa)

Class: tRNA modification

Member: tRNA (guanine-N(7)-)-methyltransferase, gene trmB (sll1300), UniProt P73161, EC 2.1.1.33
  guanosine(46) in tRNA + S-adenosyl-L-methionine = N(7)-methylguanosine(46) in tRNA + S-adenosyl-L-homocysteine [RHEA:42708]
  Evidence for the pathway: by sequence model
